Regulon: TPP regulon
Species: Burkholderia glumae BGR1
Database: RegPrecise 3
Biological process: Thiamine biosynthesis
Effector: Thiamine pyrophosphate
Regulator family: RF00059
Regulog: TPP - Burkholderia
Regulator type: RNA regulatory element
Size: 6 genes in 3 operons
Method: comparative genomics reconstruction; positions are relative to the first gene's start codon

Regulated operons:
Operon thiO-thiS-thiG-thiE
  Element: AGACGAAACAGGGGT... at -361 (score 59.5)
  thiO (bglu_1g03160): Glycine oxidase ThiO (EC 1.4.3.19)
  thiS (bglu_1g03170): Sulfur carrier protein ThiS
  thiG (bglu_1g03180): Thiazole biosynthesis protein ThiG
  thiE (bglu_1g03190): Thiamin-phosphate pyrophosphorylase (EC 2.5.1.3)
Operon thiC
  Element: CTAGCTAACGCGGGG... at -192 (score 56.7)
  thiC (bglu_1g10430): Thiamin biosynthesis protein ThiC
Operon emrE
  Element: AGCGGCCATCAGGGG... at -187 (score 58)
  emrE (bglu_2g17570): Multidrug resistance efflux transporter EmrE
